Precorrin 6A (cpd03761) in ModelSEED biochemistry

formula C44H47N4O16, charge -7, mass 887.0; SMILES C[C@]1(CCC(=O)[O-])C2=NC(=C1CC(=O)[O-])[C@]1(C)N/C(=C\C3=[NH+]C(=C(CCC(=O)[O-])[C@]3(C)CC(=O)[O-])C[C@]3(C)N=C(C2)C(CCC(=O)[O-])=C3CC(=O)[O-])[C@@H](CCC(=O)[O-])[C@]1(C)CC(=O)[O-]; InChIKey SOHWQLUTRKYCGZ-YTMGQXKNSA-G

Synonyms: Precorrin 6X; precorrin-6A; precorrin-6x

KEGG C06320; MetaCyc CPD-675; ChEBI 77872; BiGG pre6a

Formed in:
- NADP + Precorrin 6B <=> NADPH + H+ + Precorrin 6A (rxn03492, EC 1.3.1.54)
- H2O + S-Adenosyl-L-methionine + Precorrin 5 <=> S-Adenosyl-homocysteine + Acetate + 2 H+ + Precorrin 6A (rxn03534, EC 2.1.1.152)
- NADP + precorrin-6B <=> NADPH + H+ + Precorrin 6A (rxn49545)